# liuR regulon

Organism: Pseudomonas aeruginosa PAO1
Source: Abasy Atlas

Repressed targets (6):
- liuR (PA2016), regulator of liu genes: strong evidence
- liuB (PA2014), methylcrotonyl-CoA carboxylase subunit beta: strong evidence
- liuC (PA2013), gamma-carboxygeranoyl-CoA hydratase: strong evidence
- liuA (PA2015), isovaleryl-CoA dehydrogenase: strong evidence
- liuD (PA2012), methylcrotonyl-CoA carboxylase subunit alpha: strong evidence
- liuE (PA2011), hydroxymethylglutaryl-CoA lyase: strong evidence

Regulator gene: PA2016, liu genes regulator
